(4S)-carvone biosynthesis

Organisms with evidence: Picea abies, Schizonepeta tenuifolia, Abies grandis
Source: MetaCyc

Steps:
1. geranyl diphosphate => (4R)-limonene + diphosphate (EC 4.2.3.20; 4.2.3.20-RXN)
   enzyme: (4R)-limonene synthase, gene not recorded; activated by Mn2+
   enzyme: (R)-limonene synthase [Picea abies], encoded by TPS-Lim (Q675L1)
   enzyme: limonene synthase, gene not recorded (protein (E)-α-bisabolene synthase)
   enzyme: (+)-(4R)-limonene synthase [Picea abies], encoded by TPS-Pin (Q675L3)
   enzyme: (4R)-limonene synthase [Schizonepeta tenuifolia], encoded by 4RLS (Q9FUW5)
   enzyme: (4R)-limonene synthase [Abies grandis], encoded by f-Eαbis (f-Eαbis); located in cytosol
2. (4R)-limonene + a reduced [NADPH-hemoprotein reductase] + oxygen => (+)-trans-carveol + an oxidized [NADPH-hemoprotein reductase] + H2O (EC 1.14.14.53; RXN-10746)
   enzyme: (R)-limonene 6-monooxygenase, gene not recorded; inhibited by clotrimazol, carbon monoxide, cytochrome c
3. (+)-trans-carveol + NAD+ => (+)-carvone + NADH + H+ (EC 1.1.1.275; RXN-9397)
   enzyme: (+)-trans-carveol dehydrogenase, gene not recorded; activated by NAD+

Genes (4): TPS-Lim, TPS-Pin, 4RLS, f-Eαbis

Identifier: PWY-7443
Synonyms: (+)-carvone biosynthesis; D-carvone biosynthesis
Pathway class: Monoterpenoid Biosynthesis
Linked pathways: geranyl diphosphate -> geranyl diphosphate biosynthesis
Expected taxonomic range: asterids
Expected taxonomic range: asterids
